Dishevelled: a masterful conductor of complex Wnt signals
Dishevelled: a masterful conductor of complex Wnt signals. Monica Sharma, et al. Cell Signal. 2018 Jul;47:52-64. PMC6317740, F1

In canonical Wnt pathway, DVL promotes clustering of Wnt-LRP5/6-Frizzled to form signalosomes, which results in phosphorylation of LRP5/6 and recruitment of Axin to the plasma membrane, further stabilizing the β–catenin levels in the cytoplasm. DVL has also been found to shuttle between the cytoplasm and the nucleus, acting as a transcriptional activator of Wnt target genes. In non-canonical pathway, Wnt-Frizzled complex interacts with DVL which relays signal to downstream effectors. Multiple pathways downstream of DVL regulate gene transcription, polarity and actin cytoskeleton remodeling of a cell.

Automatic matches of the figure's words to Homo sapiens gene names (unchecked): LRP6, LRP5, CTNNB1, RHO, CDC42
